TSC/mTORC1 signaling pathway at the neuronal synapse
Lack of association of rare functional variants in TSC1/TSC2 genes with autism spectrum disorder. Samira Bahl, et al. Mol Autism. 2013;4:5-5. PMC3610211, F1

A model of TSC/mTORC1 signaling pathway at the neuronal synapse. Tuberin (TSC2) and hamartin (TSC1) act as central players in mTORC1 signaling to regulate neuronal/synaptic activity. Neurotrophic (NT) factors such as BDNF, as well as synaptic activity initiate mTORC1 signaling via receptors (Rc) including neurotrophic Rc and glutamate receptors including NMDA Rc and mGluR Rc. The mTOR candidate genes resequenced in the study are shown in red. Ub, ubiquitin; P, phosphorylation.

Candidate Homo sapiens genes, from OCR of the figure and alias matching: PTEN, NF1, TSC2, TSC1, PAM, RHEB, FBXO45, MTOR, EIF4E
Candidate Mus musculus genes, from OCR of the figure and alias matching: nt, Pten, Nf1, ras, Tsc2, Tsc1, Pam, Rheb, Fbxo45, Mtor, Eif4e, Loca1
